Organism: Homo sapiens
EC: 1.1.1.105
Specific function: Oxidoreductase with strong preference for NAD. Active in both the oxidative and reductive directions. Oxidizes all-trans-retinol in all-trans-retinaldehyde. No activity was detected with 11-cis-retinol or 11-cis-retinaldehyde as substrates with either NAD(+)/NADH or NADP(+)/NADPH.

Reactions
All-trans-retinol-[cellular-retinol-binding-protein] + NAD = all-trans-retinal-[cellular-retinol-binding-protein] + NADH (experimental data)
reaction R02124 (experimental data)

Pathways
Retinol metabolism (map00830)

Associated metabolites
NAD; NADH; Vitamin A; Retinal; Hydrogen Ion

Gene Ontology
Biological process: keratinocyte proliferation; detection of light stimulus involved in visual perception; retinal metabolic process; retinol metabolic process
Cellular component: integral to membrane; endoplasmic reticulum membrane
Molecular function: retinol dehydrogenase activity; nucleotide binding

Protein: Epidermal retinol dehydrogenase 2 (gene SDR16C5, UniProt Q8N3Y7, HMDBP11906, locus 8q12.1); also called EPHD-2, RDH-E2, Retinal short-chain dehydrogenase reductase 2, Short-chain dehydrogenase/reductase family 16C member 5, retSDR2